Organism: Homo sapiens

Regulation collected from pathway and interaction resources:
- hsa-miR-296-3p targets the mRNA of [this gene product] [miRTarBase; PMID 32657216]

Intercellular roles and location: intracellular, transmembrane

Target: GRINA
Identifier: Q7Z429
Protein name: Protein lifeguard 1